Relations of Homo sapiens MTHFR in PhosphoSitePlus, through Pathway Commons

MTHFR has its phosphorylation controlled by CDK1 [PMID 16024724, 24769206, 27251275, 28820331]; PLK1 [PMID 28820331].